SRC-PRKCD-CDCP1 complex

Organism: Homo sapiens

Reactions catalysed:
CIN85-CBL-SH3GL2-EGFR complex, EGF stimulated <=> RAF1-RAS complex, EGF induced

Subunits:
CUB domain-containing protein 1 (CDCP1, UniProt Q9H5V8). May be involved in cell adhesion and cell matrix association. May play a role in the regulation of anchorage versus migration or proliferation versus differentiation via its phosphorylation. May be a novel marker for leukemia diagnosis and for immature hematopoietic stem cell subsets. Belongs to the tetraspanin web involved in tumor progression and metastasis.
Protein kinase C delta type (PRKCD, UniProt Q05655), EC 2.7.11.13; 2.7.10.2. This is calcium-independent, phospholipid-dependent, serine- and threonine-specific enzyme. PKC is activated by diacylglycerol which in turn phosphorylates a range of cellular proteins. PKC also serves as the receptor for phorbol esters, a class of tumor promoters. May play a role in antigen-dependent control of B-cell function. Phosphorylates MUC1 in the C-terminal and regulates the interaction between MUC1 and beta-catenin
Proto-oncogene tyrosine-protein kinase Src (SRC, UniProt P12931), EC 2.7.10.2. ATP + a [protein]-L-tyrosine = ADP + a [protein]-L-tyrosine phosphate